MNXR197516: reaction in the MetaNetX namespace

Reaction: Pelargonidin + 3 H(+) + 2 NADPH = (-)-afzelechin + 2 NADP(+)
Mass and charge balanced.
Compounds:
- Pelargonidin (MNXM1369124; seedM:cpd03501), C15H9O5, charge -1, SMILES O=C1C=C([O-])C2=CC(=O)C(C3=CC=C(O)C=C3)OC2=C1
- H(+) (MNXM1; mnx:PROTON), H, charge 1, SMILES [H+]
- NADPH (MNXM738702; chebi:57783), C21H26N7O17P3, charge -4, SMILES NC(=O)C1=CN([C@@H]2O[C@H](COP(=O)([O-])OP(=O)([O-])OC[C@H]3O[C@@H](N4C=NC5=C4N=CN=C5N)[C@H](OP(=O)([O-])[O-])[C@@H]3O)[C@@H](O)[C@H]2O)C=CC1
- (-)-afzelechin (MNXM165247; metacycM:CPD-19096), C15H14O5, charge 0, SMILES OC1=CC=C([C@@H]2OC3=C(C[C@H]2O)C(O)=CC(O)=C3)C=C1
- NADP(+) (MNXM5; chebi:58349), C21H25N7O17P3, charge -3, SMILES NC(=O)C1=CC=C[N+]([C@@H]2O[C@H](COP(=O)([O-])OP(=O)([O-])OC[C@H]3O[C@@H](N4C=NC5=C4N=CN=C5N)[C@H](OP(=O)([O-])[O-])[C@@H]3O)[C@@H](O)[C@H]2O)=C1

The same reaction in each source database:
- ModelSEED rxn47019: 2 NADP + (-)-afzelechin = 2 NADPH + 2 H+ + Pelargonidin
